# PTPRZ1
Organism: Homo sapiens
Modification: dephosphorylation
Protein name: Receptor-type tyrosine-protein phosphatase zeta

Substrates and sites (the sources may list a subunit or partner of the modifying enzyme):
- ADD2: Tyr568 [DEPOD, HPRD; PMID 16105548]
- ARHGAP35: Tyr1105 [SIGNOR; PMID 16513268]